Ortholog: acetyl-CoA/propionyl-CoA carboxylase
KEGG ortholog K18604
EC: 6.4.1.2, 6.4.1.3, 2.1.3.15

## Reactions catalysed
  ATP + Acetyl-CoA + HCO3- <=> ADP + Orthophosphate + Malonyl-CoA (R00742)
  ATP + Propanoyl-CoA + HCO3- <=> ADP + Orthophosphate + (S)-Methylmalonyl-CoA (R01859)

## Pathways
  Carbon fixation pathways in prokaryotes (map00720)
  Metabolic pathways (map01100)
  Microbial metabolism in diverse environments (map01120)

## Functional classification
  Enzymes > 2. Transferases > 2.1  Transferring one-carbon groups > 2.1.3  Carboxy- and carbamoyltransferases > 2.1.3.15  acetyl-CoA carboxytransferase
  Enzymes > 6. Ligases > 6.4  Forming carbon-carbon bonds > 6.4.1  Ligases that form carbon-carbon bonds (only sub-subclass identified to date) > 6.4.1.2  acetyl-CoA carboxylase
  Enzymes > 6. Ligases > 6.4  Forming carbon-carbon bonds > 6.4.1  Ligases that form carbon-carbon bonds (only sub-subclass identified to date) > 6.4.1.3  propionyl-CoA carboxylase

## Cross-references
  COG: COG4799
  GO: 0003989 0004658

## References
  Konneke M et al. Ammonia-oxidizing archaea use the most energy-efficient aerobic pathway for CO2 fixation. Proc Natl Acad Sci U S A 111:8239-44 (2014) doi:10.1073/pnas.1402028111
